Reaction: H2O + Benzyloxycarbonyl-Ala-Gly-Leu-Ala <-> Leu-Ala + Benzyloxycarbonyl-Ala-Gly (SABIO-RK)
MetaNetX Reaction: MNXR132393

Bacillus thermoproteolyticus: thermolysin (EC 3.4.24.27), npr (P00800). Source: Thermolysin: kinetic study with oligopeptides (PMID 4993757).
  - H2O + Benzyloxycarbonyl-Ala-Gly-Leu-Ala => Leu-Ala + Benzyloxycarbonyl-Ala-Gly; rate law Michaelis-Menten; pH 7, 40 °C; kcat/Km(Benzyloxycarbonyl-Ala-Gly-Leu-Ala) 6.056e+05 M^-1 s^-1, Km(Benzyloxycarbonyl-Ala-Gly-Leu-Ala) 0.0086 M, concentration(unknown compound) 0.0004 mg/ml, concentration(Benzyloxycarbonyl-Ala-Gly-Leu-Ala) 0 to 0.025 M, kcat 5208 s^-1